Possible Homo sapiens genes, matched automatically to the figure's text: AGER, MOK, NFKB1, IL1B, TNF, IL17A

Caption: The mechanism of action of RAGE–ligand binding in RA. The binding of RAGE with the ligand activates the MAPK/NF-κB signaling pathway and induces the production of inflammatory factors. sRAGE can block the ligand–RAGE interaction on the cell surface, reducing the entry of inflammatory cells into the joint cavity. Abbreviations: RAGE: receptor for advanced glycation end products; sRAGE: soluble receptor for advanced glycation end products; MAPK: mitogen-activated protein kinase; NF-κB: nuclear factor kappa-B; IκB: inhibitor of NF-κB; TNF-α: tumor necrosis factor α; IL-1: interleukin-1; IL-17: interleukin-17.
Paper: Receptor for Advanced Glycation End Products (RAGE): A Pivotal Hub in Immune Diseases. Qing Yue, et al. Molecules. 2022 Aug;27(15):4922. PMC9370360, F3
Pathway figure: Receptor for Advanced Glycation End Products (RAGE): A Pivotal Hub in Immune Diseases
